Protoheme biosynthesis in Escherichia coli O7:K1 (strain IAI39 / ExPEC)

Class: Porphyrin-containing compound metabolism

Sub-pathway: protoheme from protoporphyrin-IX
Step 1 of 1: Ferrochelatase, gene hemH (ECIAI39_0196), UniProt B7NIF5, EC 4.98.1.1
  heme b + 2 H(+) = protoporphyrin IX + Fe(2+) [RHEA:22584]
  Location: Cytoplasm
  Evidence for the pathway: by sequence model
